anethole
Drosophila melanogaster, Comparative Toxicogenomics Database, MeSH C006578

Interactions in context:
- anethole affects the reaction [OAMB protein affects the abundance of Cyclic AMP] (PMID 15986384)
- anethole promotes the reaction [OAMB protein results in increased transport of Calcium] (PMID 15986384)
